Curated chemical-gene interactions, Comparative Toxicogenomics Database (part 4 of 8)
Organism: Homo sapiens

- [NOG protein co-treated with the compound co-treated with dorsomorphin co-treated with 4-(5-benzo(1,3)dioxol-5-yl-4-pyridin-2-yl-1H-imidazol-2-yl)benzamide] results in increased expression of GRHL3 mRNA (PMID 27188386)
- [NOG protein co-treated with the compound co-treated with dorsomorphin co-treated with 4-(5-benzo(1,3)dioxol-5-yl-4-pyridin-2-yl-1H-imidazol-2-yl)benzamide] results in decreased expression of GRIA3 mRNA (PMID 27188386)
- [NOG protein co-treated with the compound co-treated with dorsomorphin co-treated with 4-(5-benzo(1,3)dioxol-5-yl-4-pyridin-2-yl-1H-imidazol-2-yl)benzamide] results in decreased expression of GRIN2A mRNA (PMID 27188386)
- [NOG protein co-treated with the compound co-treated with dorsomorphin co-treated with 4-(5-benzo(1,3)dioxol-5-yl-4-pyridin-2-yl-1H-imidazol-2-yl)benzamide] results in increased expression of GSR mRNA (PMID 27188386)
- [NOG protein co-treated with the compound co-treated with dorsomorphin co-treated with 4-(5-benzo(1,3)dioxol-5-yl-4-pyridin-2-yl-1H-imidazol-2-yl)benzamide] results in decreased expression of GSTM2 mRNA (PMID 27188386)
- [NOG protein co-treated with the compound co-treated with dorsomorphin co-treated with 4-(5-benzo(1,3)dioxol-5-yl-4-pyridin-2-yl-1H-imidazol-2-yl)benzamide] results in increased expression of GSTP1 mRNA (PMID 27188386)
- [NOG protein co-treated with the compound co-treated with dorsomorphin co-treated with 4-(5-benzo(1,3)dioxol-5-yl-4-pyridin-2-yl-1H-imidazol-2-yl)benzamide] results in decreased expression of GUCA1A mRNA (PMID 27188386)
- [NOG protein co-treated with the compound co-treated with dorsomorphin co-treated with 4-(5-benzo(1,3)dioxol-5-yl-4-pyridin-2-yl-1H-imidazol-2-yl)benzamide] results in increased expression of GULP1 mRNA (PMID 27188386)
- [NOG protein co-treated with the compound co-treated with dorsomorphin co-treated with 4-(5-benzo(1,3)dioxol-5-yl-4-pyridin-2-yl-1H-imidazol-2-yl)benzamide] results in increased expression of GXYLT2 mRNA (PMID 27188386)
- [NOG protein co-treated with the compound co-treated with dorsomorphin co-treated with 4-(5-benzo(1,3)dioxol-5-yl-4-pyridin-2-yl-1H-imidazol-2-yl)benzamide] results in decreased expression of H2AC6 mRNA (PMID 27188386)
- [NOG protein co-treated with the compound co-treated with dorsomorphin co-treated with 4-(5-benzo(1,3)dioxol-5-yl-4-pyridin-2-yl-1H-imidazol-2-yl)benzamide] results in decreased expression of H2BC21 mRNA (PMID 27188386)
- [NOG protein co-treated with the compound co-treated with dorsomorphin co-treated with 4-(5-benzo(1,3)dioxol-5-yl-4-pyridin-2-yl-1H-imidazol-2-yl)benzamide] results in decreased expression of H2BC5 mRNA (PMID 27188386)
- [NOG protein co-treated with the compound co-treated with dorsomorphin co-treated with 4-(5-benzo(1,3)dioxol-5-yl-4-pyridin-2-yl-1H-imidazol-2-yl)benzamide] results in increased expression of HACD1 mRNA (PMID 27188386)
- [NOG protein co-treated with the compound co-treated with dorsomorphin co-treated with 4-(5-benzo(1,3)dioxol-5-yl-4-pyridin-2-yl-1H-imidazol-2-yl)benzamide] results in increased expression of HAND1 mRNA (PMID 27188386)
- [NOG protein co-treated with the compound co-treated with dorsomorphin co-treated with 4-(5-benzo(1,3)dioxol-5-yl-4-pyridin-2-yl-1H-imidazol-2-yl)benzamide] results in increased expression of HAPLN1 mRNA (PMID 27188386)
- [NOG protein co-treated with the compound co-treated with dorsomorphin co-treated with 4-(5-benzo(1,3)dioxol-5-yl-4-pyridin-2-yl-1H-imidazol-2-yl)benzamide] results in decreased expression of HCG11 mRNA (PMID 27188386)
- [NOG protein co-treated with the compound co-treated with dorsomorphin co-treated with 4-(5-benzo(1,3)dioxol-5-yl-4-pyridin-2-yl-1H-imidazol-2-yl)benzamide] results in decreased expression of HDLBP mRNA (PMID 27188386)
- [NOG protein co-treated with the compound co-treated with dorsomorphin co-treated with 4-(5-benzo(1,3)dioxol-5-yl-4-pyridin-2-yl-1H-imidazol-2-yl)benzamide] results in increased expression of HERC5 mRNA (PMID 27188386)
- [NOG protein co-treated with the compound co-treated with dorsomorphin co-treated with 4-(5-benzo(1,3)dioxol-5-yl-4-pyridin-2-yl-1H-imidazol-2-yl)benzamide] results in increased expression of HERPUD1 mRNA (PMID 27188386)
- [NOG protein co-treated with the compound co-treated with dorsomorphin co-treated with 4-(5-benzo(1,3)dioxol-5-yl-4-pyridin-2-yl-1H-imidazol-2-yl)benzamide] results in decreased expression of HES5 mRNA (PMID 27188386)
- [NOG protein co-treated with the compound co-treated with dorsomorphin co-treated with 4-(5-benzo(1,3)dioxol-5-yl-4-pyridin-2-yl-1H-imidazol-2-yl)benzamide] results in increased expression of HEXA mRNA (PMID 27188386)
- [NOG protein co-treated with the compound co-treated with dorsomorphin co-treated with 4-(5-benzo(1,3)dioxol-5-yl-4-pyridin-2-yl-1H-imidazol-2-yl)benzamide] results in decreased expression of HGSNAT mRNA (PMID 27188386)
- [NOG protein co-treated with the compound co-treated with dorsomorphin co-treated with 4-(5-benzo(1,3)dioxol-5-yl-4-pyridin-2-yl-1H-imidazol-2-yl)benzamide] results in decreased expression of HIF3A mRNA (PMID 27188386)
- [NOG protein co-treated with the compound co-treated with dorsomorphin co-treated with 4-(5-benzo(1,3)dioxol-5-yl-4-pyridin-2-yl-1H-imidazol-2-yl)benzamide] results in decreased expression of HIVEP1 mRNA (PMID 27188386)
- [NOG protein co-treated with the compound co-treated with dorsomorphin co-treated with 4-(5-benzo(1,3)dioxol-5-yl-4-pyridin-2-yl-1H-imidazol-2-yl)benzamide] results in decreased expression of HLA-DMA mRNA (PMID 27188386)
- [NOG protein co-treated with the compound co-treated with dorsomorphin co-treated with 4-(5-benzo(1,3)dioxol-5-yl-4-pyridin-2-yl-1H-imidazol-2-yl)benzamide] results in decreased expression of HLA-DMB mRNA (PMID 27188386)
- [NOG protein co-treated with the compound co-treated with dorsomorphin co-treated with 4-(5-benzo(1,3)dioxol-5-yl-4-pyridin-2-yl-1H-imidazol-2-yl)benzamide] results in decreased expression of HLA-DOA mRNA (PMID 27188386)
- [NOG protein co-treated with the compound co-treated with dorsomorphin co-treated with 4-(5-benzo(1,3)dioxol-5-yl-4-pyridin-2-yl-1H-imidazol-2-yl)benzamide] results in decreased expression of HMGCS1 mRNA (PMID 27188386)
- [NOG protein co-treated with the compound co-treated with dorsomorphin co-treated with 4-(5-benzo(1,3)dioxol-5-yl-4-pyridin-2-yl-1H-imidazol-2-yl)benzamide] results in increased expression of HMOX1 mRNA (PMID 27188386)
- [NOG protein co-treated with the compound co-treated with dorsomorphin co-treated with 4-(5-benzo(1,3)dioxol-5-yl-4-pyridin-2-yl-1H-imidazol-2-yl)benzamide] results in increased expression of HNMT mRNA (PMID 27188386)
- [NOG protein co-treated with the compound co-treated with dorsomorphin co-treated with 4-(5-benzo(1,3)dioxol-5-yl-4-pyridin-2-yl-1H-imidazol-2-yl)benzamide] results in decreased expression of HNRNPR mRNA (PMID 27188386)
- [NOG protein co-treated with the compound co-treated with dorsomorphin co-treated with 4-(5-benzo(1,3)dioxol-5-yl-4-pyridin-2-yl-1H-imidazol-2-yl)benzamide] results in increased expression of HPGD mRNA (PMID 27188386)
- [NOG protein co-treated with the compound co-treated with dorsomorphin co-treated with 4-(5-benzo(1,3)dioxol-5-yl-4-pyridin-2-yl-1H-imidazol-2-yl)benzamide] results in increased expression of HRH3 mRNA (PMID 27188386)
- [NOG protein co-treated with the compound co-treated with dorsomorphin co-treated with 4-(5-benzo(1,3)dioxol-5-yl-4-pyridin-2-yl-1H-imidazol-2-yl)benzamide] results in increased expression of HRK mRNA (PMID 27188386)
- [NOG protein co-treated with the compound co-treated with dorsomorphin co-treated with 4-(5-benzo(1,3)dioxol-5-yl-4-pyridin-2-yl-1H-imidazol-2-yl)benzamide] results in increased expression of HS3ST1 mRNA (PMID 27188386)
- [NOG protein co-treated with the compound co-treated with dorsomorphin co-treated with 4-(5-benzo(1,3)dioxol-5-yl-4-pyridin-2-yl-1H-imidazol-2-yl)benzamide] results in decreased expression of HS3ST3A1 mRNA (PMID 27188386)
- [NOG protein co-treated with the compound co-treated with dorsomorphin co-treated with 4-(5-benzo(1,3)dioxol-5-yl-4-pyridin-2-yl-1H-imidazol-2-yl)benzamide] results in decreased expression of HS3ST3B1 mRNA (PMID 27188386)
- [NOG protein co-treated with the compound co-treated with dorsomorphin co-treated with 4-(5-benzo(1,3)dioxol-5-yl-4-pyridin-2-yl-1H-imidazol-2-yl)benzamide] results in decreased expression of HSD17B8 mRNA (PMID 27188386)
- [NOG protein co-treated with the compound co-treated with dorsomorphin co-treated with 4-(5-benzo(1,3)dioxol-5-yl-4-pyridin-2-yl-1H-imidazol-2-yl)benzamide] results in increased expression of HSPA4L mRNA (PMID 27188386)
- [NOG protein co-treated with the compound co-treated with dorsomorphin co-treated with 4-(5-benzo(1,3)dioxol-5-yl-4-pyridin-2-yl-1H-imidazol-2-yl)benzamide] results in increased expression of HSPB8 mRNA (PMID 27188386)
- [NOG protein co-treated with the compound co-treated with dorsomorphin co-treated with 4-(5-benzo(1,3)dioxol-5-yl-4-pyridin-2-yl-1H-imidazol-2-yl)benzamide] results in increased expression of HSPH1 mRNA (PMID 27188386)
- [NOG protein co-treated with the compound co-treated with dorsomorphin co-treated with 4-(5-benzo(1,3)dioxol-5-yl-4-pyridin-2-yl-1H-imidazol-2-yl)benzamide] results in increased expression of HTATIP2 mRNA (PMID 27188386)
- [NOG protein co-treated with the compound co-treated with dorsomorphin co-treated with 4-(5-benzo(1,3)dioxol-5-yl-4-pyridin-2-yl-1H-imidazol-2-yl)benzamide] results in decreased expression of HTRA1 mRNA (PMID 27188386)
- [NOG protein co-treated with the compound co-treated with dorsomorphin co-treated with 4-(5-benzo(1,3)dioxol-5-yl-4-pyridin-2-yl-1H-imidazol-2-yl)benzamide] results in increased expression of ID1 mRNA (PMID 27188386)
- [NOG protein co-treated with the compound co-treated with dorsomorphin co-treated with 4-(5-benzo(1,3)dioxol-5-yl-4-pyridin-2-yl-1H-imidazol-2-yl)benzamide] results in increased expression of IDH3A mRNA (PMID 27188386)
- [NOG protein co-treated with the compound co-treated with dorsomorphin co-treated with 4-(5-benzo(1,3)dioxol-5-yl-4-pyridin-2-yl-1H-imidazol-2-yl)benzamide] results in increased expression of IDS mRNA (PMID 27188386)
- [NOG protein co-treated with the compound co-treated with dorsomorphin co-treated with 4-(5-benzo(1,3)dioxol-5-yl-4-pyridin-2-yl-1H-imidazol-2-yl)benzamide] results in increased expression of IER3 mRNA (PMID 27188386)
- [NOG protein co-treated with the compound co-treated with dorsomorphin co-treated with 4-(5-benzo(1,3)dioxol-5-yl-4-pyridin-2-yl-1H-imidazol-2-yl)benzamide] results in increased expression of IFI16 mRNA (PMID 27188386)
- [NOG protein co-treated with the compound co-treated with dorsomorphin co-treated with 4-(5-benzo(1,3)dioxol-5-yl-4-pyridin-2-yl-1H-imidazol-2-yl)benzamide] results in increased expression of IFRD1 mRNA (PMID 27188386)
- [NOG protein co-treated with the compound co-treated with dorsomorphin co-treated with 4-(5-benzo(1,3)dioxol-5-yl-4-pyridin-2-yl-1H-imidazol-2-yl)benzamide] results in decreased expression of IFT57 mRNA (PMID 27188386)
- [NOG protein co-treated with the compound co-treated with dorsomorphin co-treated with 4-(5-benzo(1,3)dioxol-5-yl-4-pyridin-2-yl-1H-imidazol-2-yl)benzamide] results in decreased expression of IGFBP3 mRNA (PMID 27188386)
- [NOG protein co-treated with the compound co-treated with dorsomorphin co-treated with 4-(5-benzo(1,3)dioxol-5-yl-4-pyridin-2-yl-1H-imidazol-2-yl)benzamide] results in increased expression of IGFBP6 mRNA (PMID 27188386)
- [NOG protein co-treated with the compound co-treated with dorsomorphin co-treated with 4-(5-benzo(1,3)dioxol-5-yl-4-pyridin-2-yl-1H-imidazol-2-yl)benzamide] results in increased expression of IGFBP7 mRNA (PMID 27188386)
- [NOG protein co-treated with the compound co-treated with dorsomorphin co-treated with 4-(5-benzo(1,3)dioxol-5-yl-4-pyridin-2-yl-1H-imidazol-2-yl)benzamide] results in decreased expression of IGSF21 mRNA (PMID 27188386)
- [NOG protein co-treated with the compound co-treated with dorsomorphin co-treated with 4-(5-benzo(1,3)dioxol-5-yl-4-pyridin-2-yl-1H-imidazol-2-yl)benzamide] results in increased expression of IL13RA1 mRNA (PMID 27188386)
- [NOG protein co-treated with the compound co-treated with dorsomorphin co-treated with 4-(5-benzo(1,3)dioxol-5-yl-4-pyridin-2-yl-1H-imidazol-2-yl)benzamide] results in decreased expression of IL1RAP mRNA (PMID 27188386)
- [NOG protein co-treated with the compound co-treated with dorsomorphin co-treated with 4-(5-benzo(1,3)dioxol-5-yl-4-pyridin-2-yl-1H-imidazol-2-yl)benzamide] results in increased expression of IL6R mRNA (PMID 27188386)
- [NOG protein co-treated with the compound co-treated with dorsomorphin co-treated with 4-(5-benzo(1,3)dioxol-5-yl-4-pyridin-2-yl-1H-imidazol-2-yl)benzamide] results in increased expression of INF2 mRNA (PMID 27188386)
- [NOG protein co-treated with the compound co-treated with dorsomorphin co-treated with 4-(5-benzo(1,3)dioxol-5-yl-4-pyridin-2-yl-1H-imidazol-2-yl)benzamide] results in increased expression of INHBE mRNA (PMID 27188386)
- [NOG protein co-treated with the compound co-treated with dorsomorphin co-treated with 4-(5-benzo(1,3)dioxol-5-yl-4-pyridin-2-yl-1H-imidazol-2-yl)benzamide] results in decreased expression of INO80D mRNA (PMID 27188386)
- [NOG protein co-treated with the compound co-treated with dorsomorphin co-treated with 4-(5-benzo(1,3)dioxol-5-yl-4-pyridin-2-yl-1H-imidazol-2-yl)benzamide] results in increased expression of INPP5D mRNA (PMID 27188386)
- [NOG protein co-treated with the compound co-treated with dorsomorphin co-treated with 4-(5-benzo(1,3)dioxol-5-yl-4-pyridin-2-yl-1H-imidazol-2-yl)benzamide] results in decreased expression of INSIG1 mRNA (PMID 27188386)
- [NOG protein co-treated with the compound co-treated with dorsomorphin co-treated with 4-(5-benzo(1,3)dioxol-5-yl-4-pyridin-2-yl-1H-imidazol-2-yl)benzamide] results in decreased expression of IPW mRNA (PMID 27188386)
- [NOG protein co-treated with the compound co-treated with dorsomorphin co-treated with 4-(5-benzo(1,3)dioxol-5-yl-4-pyridin-2-yl-1H-imidazol-2-yl)benzamide] results in decreased expression of IQCE mRNA (PMID 27188386)
- [NOG protein co-treated with the compound co-treated with dorsomorphin co-treated with 4-(5-benzo(1,3)dioxol-5-yl-4-pyridin-2-yl-1H-imidazol-2-yl)benzamide] results in increased expression of IRS1 mRNA (PMID 27188386)
- [NOG protein co-treated with the compound co-treated with dorsomorphin co-treated with 4-(5-benzo(1,3)dioxol-5-yl-4-pyridin-2-yl-1H-imidazol-2-yl)benzamide] results in increased expression of ISL1 mRNA (PMID 27188386)
- [NOG protein co-treated with the compound co-treated with dorsomorphin co-treated with 4-(5-benzo(1,3)dioxol-5-yl-4-pyridin-2-yl-1H-imidazol-2-yl)benzamide] results in increased expression of ISL2 mRNA (PMID 27188386)
- [NOG protein co-treated with the compound co-treated with dorsomorphin co-treated with 4-(5-benzo(1,3)dioxol-5-yl-4-pyridin-2-yl-1H-imidazol-2-yl)benzamide] results in decreased expression of IST1 mRNA (PMID 27188386)
- [NOG protein co-treated with the compound co-treated with dorsomorphin co-treated with 4-(5-benzo(1,3)dioxol-5-yl-4-pyridin-2-yl-1H-imidazol-2-yl)benzamide] results in decreased expression of ITGA4 mRNA (PMID 27188386)
- [NOG protein co-treated with the compound co-treated with dorsomorphin co-treated with 4-(5-benzo(1,3)dioxol-5-yl-4-pyridin-2-yl-1H-imidazol-2-yl)benzamide] results in increased expression of ITGA8 mRNA (PMID 27188386)
- [NOG protein co-treated with the compound co-treated with dorsomorphin co-treated with 4-(5-benzo(1,3)dioxol-5-yl-4-pyridin-2-yl-1H-imidazol-2-yl)benzamide] results in increased expression of ITGB6 mRNA (PMID 27188386)
- [NOG protein co-treated with the compound co-treated with dorsomorphin co-treated with 4-(5-benzo(1,3)dioxol-5-yl-4-pyridin-2-yl-1H-imidazol-2-yl)benzamide] results in increased expression of ITIH5 mRNA (PMID 27188386)
- [NOG protein co-treated with the compound co-treated with dorsomorphin co-treated with 4-(5-benzo(1,3)dioxol-5-yl-4-pyridin-2-yl-1H-imidazol-2-yl)benzamide] results in increased expression of ITM2A mRNA (PMID 27188386)
- [NOG protein co-treated with the compound co-treated with dorsomorphin co-treated with 4-(5-benzo(1,3)dioxol-5-yl-4-pyridin-2-yl-1H-imidazol-2-yl)benzamide] results in increased expression of ITM2B mRNA (PMID 27188386)
- [NOG protein co-treated with the compound co-treated with dorsomorphin co-treated with 4-(5-benzo(1,3)dioxol-5-yl-4-pyridin-2-yl-1H-imidazol-2-yl)benzamide] results in increased expression of ITPR2 mRNA (PMID 27188386)
- [NOG protein co-treated with the compound co-treated with dorsomorphin co-treated with 4-(5-benzo(1,3)dioxol-5-yl-4-pyridin-2-yl-1H-imidazol-2-yl)benzamide] results in decreased expression of JAM2 mRNA (PMID 27188386)
- [NOG protein co-treated with the compound co-treated with dorsomorphin co-treated with 4-(5-benzo(1,3)dioxol-5-yl-4-pyridin-2-yl-1H-imidazol-2-yl)benzamide] results in decreased expression of JAZF1 mRNA (PMID 27188386)
- [NOG protein co-treated with the compound co-treated with dorsomorphin co-treated with 4-(5-benzo(1,3)dioxol-5-yl-4-pyridin-2-yl-1H-imidazol-2-yl)benzamide] results in decreased expression of JPH4 mRNA (PMID 27188386)
- [NOG protein co-treated with the compound co-treated with dorsomorphin co-treated with 4-(5-benzo(1,3)dioxol-5-yl-4-pyridin-2-yl-1H-imidazol-2-yl)benzamide] results in increased expression of JUN mRNA (PMID 27188386)
- [NOG protein co-treated with the compound co-treated with dorsomorphin co-treated with 4-(5-benzo(1,3)dioxol-5-yl-4-pyridin-2-yl-1H-imidazol-2-yl)benzamide] results in decreased expression of KAT6A mRNA (PMID 27188386)
- [NOG protein co-treated with the compound co-treated with dorsomorphin co-treated with 4-(5-benzo(1,3)dioxol-5-yl-4-pyridin-2-yl-1H-imidazol-2-yl)benzamide] results in increased expression of KATNBL1 mRNA (PMID 27188386)
- [NOG protein co-treated with the compound co-treated with dorsomorphin co-treated with 4-(5-benzo(1,3)dioxol-5-yl-4-pyridin-2-yl-1H-imidazol-2-yl)benzamide] results in decreased expression of KCNJ12 mRNA (PMID 27188386)
- [NOG protein co-treated with the compound co-treated with dorsomorphin co-treated with 4-(5-benzo(1,3)dioxol-5-yl-4-pyridin-2-yl-1H-imidazol-2-yl)benzamide] results in increased expression of KCNK1 mRNA (PMID 27188386)
- [NOG protein co-treated with the compound co-treated with dorsomorphin co-treated with 4-(5-benzo(1,3)dioxol-5-yl-4-pyridin-2-yl-1H-imidazol-2-yl)benzamide] results in decreased expression of KCNK10 mRNA (PMID 27188386)
- [NOG protein co-treated with the compound co-treated with dorsomorphin co-treated with 4-(5-benzo(1,3)dioxol-5-yl-4-pyridin-2-yl-1H-imidazol-2-yl)benzamide] results in decreased expression of KCNQ2 mRNA (PMID 27188386)
- [NOG protein co-treated with the compound co-treated with dorsomorphin co-treated with 4-(5-benzo(1,3)dioxol-5-yl-4-pyridin-2-yl-1H-imidazol-2-yl)benzamide] results in increased expression of KCTD1 mRNA (PMID 27188386)
- [NOG protein co-treated with the compound co-treated with dorsomorphin co-treated with 4-(5-benzo(1,3)dioxol-5-yl-4-pyridin-2-yl-1H-imidazol-2-yl)benzamide] results in increased expression of KCTD12 mRNA (PMID 27188386)
- [NOG protein co-treated with the compound co-treated with dorsomorphin co-treated with 4-(5-benzo(1,3)dioxol-5-yl-4-pyridin-2-yl-1H-imidazol-2-yl)benzamide] results in increased expression of KEAP1 mRNA (PMID 27188386)
- [NOG protein co-treated with the compound co-treated with dorsomorphin co-treated with 4-(5-benzo(1,3)dioxol-5-yl-4-pyridin-2-yl-1H-imidazol-2-yl)benzamide] results in increased expression of KIAA1217 mRNA (PMID 27188386)
- [NOG protein co-treated with the compound co-treated with dorsomorphin co-treated with 4-(5-benzo(1,3)dioxol-5-yl-4-pyridin-2-yl-1H-imidazol-2-yl)benzamide] results in increased expression of KIF1A mRNA (PMID 27188386)
- [NOG protein co-treated with the compound co-treated with dorsomorphin co-treated with 4-(5-benzo(1,3)dioxol-5-yl-4-pyridin-2-yl-1H-imidazol-2-yl)benzamide] results in increased expression of KITLG mRNA (PMID 27188386)
- [NOG protein co-treated with the compound co-treated with dorsomorphin co-treated with 4-(5-benzo(1,3)dioxol-5-yl-4-pyridin-2-yl-1H-imidazol-2-yl)benzamide] results in decreased expression of KLF11 mRNA (PMID 27188386)
- [NOG protein co-treated with the compound co-treated with dorsomorphin co-treated with 4-(5-benzo(1,3)dioxol-5-yl-4-pyridin-2-yl-1H-imidazol-2-yl)benzamide] results in increased expression of KLF5 mRNA (PMID 27188386)
- [NOG protein co-treated with the compound co-treated with dorsomorphin co-treated with 4-(5-benzo(1,3)dioxol-5-yl-4-pyridin-2-yl-1H-imidazol-2-yl)benzamide] results in increased expression of KLF6 mRNA (PMID 27188386)
- [NOG protein co-treated with the compound co-treated with dorsomorphin co-treated with 4-(5-benzo(1,3)dioxol-5-yl-4-pyridin-2-yl-1H-imidazol-2-yl)benzamide] results in increased expression of KLF9 mRNA (PMID 27188386)
- [NOG protein co-treated with the compound co-treated with dorsomorphin co-treated with 4-(5-benzo(1,3)dioxol-5-yl-4-pyridin-2-yl-1H-imidazol-2-yl)benzamide] results in decreased expression of KLHDC8A mRNA (PMID 27188386)
- [NOG protein co-treated with the compound co-treated with dorsomorphin co-treated with 4-(5-benzo(1,3)dioxol-5-yl-4-pyridin-2-yl-1H-imidazol-2-yl)benzamide] results in increased expression of KLHL21 mRNA (PMID 27188386)
- [NOG protein co-treated with the compound co-treated with dorsomorphin co-treated with 4-(5-benzo(1,3)dioxol-5-yl-4-pyridin-2-yl-1H-imidazol-2-yl)benzamide] results in increased expression of KLHL4 mRNA (PMID 27188386)
- [NOG protein co-treated with the compound co-treated with dorsomorphin co-treated with 4-(5-benzo(1,3)dioxol-5-yl-4-pyridin-2-yl-1H-imidazol-2-yl)benzamide] results in decreased expression of KLHL5 mRNA (PMID 27188386)
- [NOG protein co-treated with the compound co-treated with dorsomorphin co-treated with 4-(5-benzo(1,3)dioxol-5-yl-4-pyridin-2-yl-1H-imidazol-2-yl)benzamide] results in decreased expression of KLK8 mRNA (PMID 27188386)
- [NOG protein co-treated with the compound co-treated with dorsomorphin co-treated with 4-(5-benzo(1,3)dioxol-5-yl-4-pyridin-2-yl-1H-imidazol-2-yl)benzamide] results in decreased expression of KNDC1 mRNA (PMID 27188386)
- [NOG protein co-treated with the compound co-treated with dorsomorphin co-treated with 4-(5-benzo(1,3)dioxol-5-yl-4-pyridin-2-yl-1H-imidazol-2-yl)benzamide] results in decreased expression of KRAS mRNA (PMID 27188386)
- [NOG protein co-treated with the compound co-treated with dorsomorphin co-treated with 4-(5-benzo(1,3)dioxol-5-yl-4-pyridin-2-yl-1H-imidazol-2-yl)benzamide] results in increased expression of KRT18 mRNA (PMID 27188386)
- [NOG protein co-treated with the compound co-treated with dorsomorphin co-treated with 4-(5-benzo(1,3)dioxol-5-yl-4-pyridin-2-yl-1H-imidazol-2-yl)benzamide] results in increased expression of KRT8 mRNA (PMID 27188386)
- [NOG protein co-treated with the compound co-treated with dorsomorphin co-treated with 4-(5-benzo(1,3)dioxol-5-yl-4-pyridin-2-yl-1H-imidazol-2-yl)benzamide] results in increased expression of LACC1 mRNA (PMID 27188386)
- [NOG protein co-treated with the compound co-treated with dorsomorphin co-treated with 4-(5-benzo(1,3)dioxol-5-yl-4-pyridin-2-yl-1H-imidazol-2-yl)benzamide] results in increased expression of LACTB mRNA (PMID 27188386)
- [NOG protein co-treated with the compound co-treated with dorsomorphin co-treated with 4-(5-benzo(1,3)dioxol-5-yl-4-pyridin-2-yl-1H-imidazol-2-yl)benzamide] results in increased expression of LAMC2 mRNA (PMID 27188386)
- [NOG protein co-treated with the compound co-treated with dorsomorphin co-treated with 4-(5-benzo(1,3)dioxol-5-yl-4-pyridin-2-yl-1H-imidazol-2-yl)benzamide] results in increased expression of LAMP2 mRNA (PMID 27188386)
- [NOG protein co-treated with the compound co-treated with dorsomorphin co-treated with 4-(5-benzo(1,3)dioxol-5-yl-4-pyridin-2-yl-1H-imidazol-2-yl)benzamide] results in increased expression of LAYN mRNA (PMID 27188386)
- [NOG protein co-treated with the compound co-treated with dorsomorphin co-treated with 4-(5-benzo(1,3)dioxol-5-yl-4-pyridin-2-yl-1H-imidazol-2-yl)benzamide] results in increased expression of LGALS3 mRNA (PMID 27188386)
- [NOG protein co-treated with the compound co-treated with dorsomorphin co-treated with 4-(5-benzo(1,3)dioxol-5-yl-4-pyridin-2-yl-1H-imidazol-2-yl)benzamide] results in increased expression of LGALS8 mRNA (PMID 27188386)
- [NOG protein co-treated with the compound co-treated with dorsomorphin co-treated with 4-(5-benzo(1,3)dioxol-5-yl-4-pyridin-2-yl-1H-imidazol-2-yl)benzamide] results in decreased expression of LHFPL4 mRNA (PMID 27188386)
- [NOG protein co-treated with the compound co-treated with dorsomorphin co-treated with 4-(5-benzo(1,3)dioxol-5-yl-4-pyridin-2-yl-1H-imidazol-2-yl)benzamide] results in increased expression of LHFPL6 mRNA (PMID 27188386)
- [NOG protein co-treated with the compound co-treated with dorsomorphin co-treated with 4-(5-benzo(1,3)dioxol-5-yl-4-pyridin-2-yl-1H-imidazol-2-yl)benzamide] results in increased expression of LHX8 mRNA (PMID 27188386)
- [NOG protein co-treated with the compound co-treated with dorsomorphin co-treated with 4-(5-benzo(1,3)dioxol-5-yl-4-pyridin-2-yl-1H-imidazol-2-yl)benzamide] results in increased expression of LIFR mRNA (PMID 27188386)
- [NOG protein co-treated with the compound co-treated with dorsomorphin co-treated with 4-(5-benzo(1,3)dioxol-5-yl-4-pyridin-2-yl-1H-imidazol-2-yl)benzamide] results in decreased expression of LIM2 mRNA (PMID 27188386)
- [NOG protein co-treated with the compound co-treated with dorsomorphin co-treated with 4-(5-benzo(1,3)dioxol-5-yl-4-pyridin-2-yl-1H-imidazol-2-yl)benzamide] results in increased expression of LIMCH1 mRNA (PMID 27188386)
- [NOG protein co-treated with the compound co-treated with dorsomorphin co-treated with 4-(5-benzo(1,3)dioxol-5-yl-4-pyridin-2-yl-1H-imidazol-2-yl)benzamide] results in decreased expression of LINC00648 mRNA (PMID 27188386)
- [NOG protein co-treated with the compound co-treated with dorsomorphin co-treated with 4-(5-benzo(1,3)dioxol-5-yl-4-pyridin-2-yl-1H-imidazol-2-yl)benzamide] results in increased expression of LINC01088 mRNA (PMID 27188386)
- [NOG protein co-treated with the compound co-treated with dorsomorphin co-treated with 4-(5-benzo(1,3)dioxol-5-yl-4-pyridin-2-yl-1H-imidazol-2-yl)benzamide] results in increased expression of LINC01128 mRNA (PMID 27188386)
- [NOG protein co-treated with the compound co-treated with dorsomorphin co-treated with 4-(5-benzo(1,3)dioxol-5-yl-4-pyridin-2-yl-1H-imidazol-2-yl)benzamide] results in decreased expression of LINC01138 mRNA (PMID 27188386)
- [NOG protein co-treated with the compound co-treated with dorsomorphin co-treated with 4-(5-benzo(1,3)dioxol-5-yl-4-pyridin-2-yl-1H-imidazol-2-yl)benzamide] results in increased expression of LINC-PINT mRNA (PMID 27188386)
- [NOG protein co-treated with the compound co-treated with dorsomorphin co-treated with 4-(5-benzo(1,3)dioxol-5-yl-4-pyridin-2-yl-1H-imidazol-2-yl)benzamide] results in decreased expression of LIX1 mRNA (PMID 27188386)
- [NOG protein co-treated with the compound co-treated with dorsomorphin co-treated with 4-(5-benzo(1,3)dioxol-5-yl-4-pyridin-2-yl-1H-imidazol-2-yl)benzamide] results in decreased expression of LMAN1 mRNA (PMID 27188386)
- [NOG protein co-treated with the compound co-treated with dorsomorphin co-treated with 4-(5-benzo(1,3)dioxol-5-yl-4-pyridin-2-yl-1H-imidazol-2-yl)benzamide] results in increased expression of LMNA mRNA (PMID 27188386)
- [NOG protein co-treated with the compound co-treated with dorsomorphin co-treated with 4-(5-benzo(1,3)dioxol-5-yl-4-pyridin-2-yl-1H-imidazol-2-yl)benzamide] results in decreased expression of LMO1 mRNA (PMID 27188386)
- [NOG protein co-treated with the compound co-treated with dorsomorphin co-treated with 4-(5-benzo(1,3)dioxol-5-yl-4-pyridin-2-yl-1H-imidazol-2-yl)benzamide] results in decreased expression of LMO3 mRNA (PMID 27188386)
- [NOG protein co-treated with the compound co-treated with dorsomorphin co-treated with 4-(5-benzo(1,3)dioxol-5-yl-4-pyridin-2-yl-1H-imidazol-2-yl)benzamide] results in increased expression of LMO7 mRNA (PMID 27188386)
- [NOG protein co-treated with the compound co-treated with dorsomorphin co-treated with 4-(5-benzo(1,3)dioxol-5-yl-4-pyridin-2-yl-1H-imidazol-2-yl)benzamide] results in increased expression of LNX1 mRNA (PMID 27188386)
- [NOG protein co-treated with the compound co-treated with dorsomorphin co-treated with 4-(5-benzo(1,3)dioxol-5-yl-4-pyridin-2-yl-1H-imidazol-2-yl)benzamide] results in decreased expression of LPAR3 mRNA (PMID 27188386)
- [NOG protein co-treated with the compound co-treated with dorsomorphin co-treated with 4-(5-benzo(1,3)dioxol-5-yl-4-pyridin-2-yl-1H-imidazol-2-yl)benzamide] results in increased expression of LRP10 mRNA (PMID 27188386)

Compound: mercuric bromide (MeSH C042720)
